POLE (Homo sapiens): relations recorded in Comparative Toxicogenomics Database
Gene-to-gene relations here were derived automatically, often by joining two papers through a shared chemical. They need not mean that one gene acts on the other.

POLE has its state changed by AQP7 [PMID 11972053, 32406909]; AQP9 [PMID 11972053, 19341753, 32406909]; AS3MT [PMID 28537708, 32406909]; CTSL [PMID 23968587, 32406909]; GSTO1 [PMID 16930657, 32406909]; PNP [PMID 12928150, 19248796, 32406909]; SLCO1B1 [PMID 16479312, 32406909].
POLE is affected by (-)-demecolcine [PMID 23649840]; 2,3,7,8-tetrachlorodibenzodioxine [PMID 21570461, 22574217]; Aflatoxin B2 alpha [PMID 30157460]; CGP 52608 [PMID 28238834]; Enterolactone [PMID 19167446]; FR900359 [PMID 37730182]; Glyphosate [PMID 31295307]; acrolein [PMID 32699268, 32845096]; acrylamide [PMID 32763439]; aflatoxin B1 [PMID 30157460]; all-trans-retinoic acid [PMID 33167477]; alpha-pinene [PMID 32699268]; arsenite(3-) [PMID 32406909]; atrazine [PMID 22378314]; benzo[a]pyrene [PMID 20713471, 33411230]; cannabidiol [PMID 36519830]; coumestrol [PMID 19167446]; diazinon [PMID 22964155]; dicrotophos [PMID 28302478]; doxorubicin [PMID 29803840]; ethanol [PMID 20621659]; geraniol [PMID 27683099]; ivermectin [PMID 32959892]; ozone [PMID 32699268, 32845096]; paracetamol [PMID 22230336, 33387578].
POLE is affected by phenethyl isothiocyanate [PMID 26678675]; polychlorobiphenyl [PMID 21334430]; quercetin [PMID 21632981]; sodium arsenite [PMID 12377979, 28595984, 29361514, 34032870, 35314868]; sunitinib [PMID 31533062]; troglitazone [PMID 19140230]; valproic acid [PMID 29154799]; volatile organic compound [PMID 32699268]; xylitol [PMID 32275922].
POLE is in a complex with G3BP1; RORA.